IFITM2 (interferon induced transmembrane protein 2 (1-8D))
Signalling relations curated in SPIKE. Organism: Homo sapiens.

Upstream: MYC inhibits (-) IFITM2 by transcription regulation. MYC putative target genes [Zeller 2006, PMID 17093053]
Interacts with: PTCD3 (Y2H) [PMID 16169070, 17145710]